A compound

## Properties
  Formula: Xe
  Exact mass: 131.9042
  Mol weight: 131.29

This compound is Xenon.
KEGG compound C13373

## Comment
  Same as: D01901

## Cross-references
  CAS: 7440-63-3
  PubChem: 586117
  ChEBI: 49956 49957
  PDB-CCD: XE[PDBj]
  J-GLOBAL: J43.586D
